MNXR165733: poly[(R)-3-hydroxyalkanoate] polymerase

Reaction: [(3R)-hydroxybutanoate](n) + (3R)-3-hydroxybutanoyl-CoA = [(3R)-hydroxybutanoate](n+1) + CoA
Not balanced or not checked.
EC numbers: 2.3.1.304 (poly[(R)-3-hydroxyalkanoate] polymerase)

The same reaction in each source database:
- Rhea 15405: (3R)-3-hydroxybutanoyl-CoA + [(3R)-hydroxybutanoate](n) = [(3R)-hydroxybutanoate](n+1) + CoA
